Organism: Escherichia coli O8 (strain IAI1)

Member: Phosphatidylglycerol--prolipoprotein diacylglyceryl transferase, gene lgt (ECIAI1_2936), UniProt B7LY84, EC 2.5.1.145
  L-cysteinyl-[prolipoprotein] + a 1,2-diacyl-sn-glycero-3-phospho-(1'-sn-glycerol) = an S-1,2-diacyl-sn-glyceryl-L-cysteinyl-[prolipoprotein] + sn-glycerol 1-phosphate + H(+) [RHEA:56712]
  Location: Cell inner membrane; Multi-pass membrane protein
  Evidence for the pathway: by sequence model

Pathway: lipoprotein biosynthesis (diacylglyceryl transfer) (protein modification) in Escherichia coli O8 (strain IAI1).
